MNXR100767: ISC [2Fe-2S] Synthesis

Reaction: FADH2 (MNXM1105762) + 2 Fe(2+) (MNXM1370983) + 2 IscS with bound sulfur (MNXM146402) + IscU scaffold protein (MNXM147128) = FAD (MNXM1364149) + 2 IscS sulfur acceptor protein (MNXM146401) + IscU with bound [2Fe-2S] cluster (MNXM147129)
Not balanced or not checked.
Compounds:
- FADH2 (MNXM1105762; chebi:58307), C27H33N9O15P2, charge -2, SMILES CC1=CC2=C(C=C1C)N(C[C@H](O)[C@H](O)[C@H](O)COP(=O)([O-])OP(=O)([O-])OC[C@H]1O[C@@H](N3C=NC4=C3N=CN=C4N)[C@H](O)[C@@H]1O)C1=C(N2)C(=O)NC(=O)N1
- Fe(2+) (MNXM1370983; chebi:29033), Fe, charge 2, SMILES [Fe+2]
- IscS with bound sulfur (MNXM146402; biggM:iscssh)
- IscU scaffold protein (MNXM147128; biggM:iscu)
- FAD (MNXM1364149; chebi:57692), C27H33N9O15P2, charge 0, SMILES CC1=CC2=C(C=C1C)N(C[C@H](O)[C@H](O)[C@H](O)COP(=O)(O)OP(=O)(O)OC[C@H]1O[C@@H](N3C=NC4=C3N=CN=C4N)[C@H](O)[C@@H]1O)C1=NC(=O)NC(=O)C1=N2
- IscS sulfur acceptor protein (MNXM146401; biggM:iscs)
- IscU with bound [2Fe-2S] cluster (MNXM147129; biggM:iscu_2fe2s)

The same reaction in each source database:
- BiGG I2FE2SS (ISC [2Fe-2S] Synthesis): Flavin adenine dinucleotide oxidized + 6 H+ + 2 IscS sulfur acceptor protein + IscU with bound [2Fe-2S] cluster = Flavin adenine dinucleotide reduced + 2 Fe2+ mitochondria + 2 IscS with bound sulfur + IscU scaffold protein
